Eupenifeldin, Noreupenifeldin B, Dehydroxyeupenifeldin biosynthetic gene cluster from Phaeosphaeriaceae sp. CF-150626 (MIBiG BGC0003011)

Organism: Phaeosphaeriaceae sp. CF-150626 (NCBI taxon 3047880)
Biosynthetic class: PKS, Type I (ketide length 4); terpene, Sesquiterpene
Locus: OP957445. Evidence linking the locus to the compound: Heterologous expression [doi:10.1002/anie.202009914]
Annotation: completeness unknown, quality high, entry pending.

Compounds
- Eupenifeldin: C33H40O7, 548.2774 Da; class Meroterpenoid; SMILES CC1=CC(=O)C(O)=CC2=C1C[C@@H]1C[C@@H](O)[C@]3(C)OC4=C(C[C@@H]3CC(C)(C)C=CC[C@@]1(C)O2)C(C)=CC(=O)C(O)=C4; bioactivity: cytotoxic; structure evidence: NMR [doi:10.1002/anie.202009914]; Mass spectrometry [doi:10.1002/anie.202009914]; database ids npatlas:NPA016468
- Noreupenifeldin B: class Meroterpenoid; SMILES O=C1C(O)=CC2=C(C[C@](C[C@H](O)[C@](OC(C=C(O)C=C3C)=C3C4)(C)[C@]4([H])CC(C)(C)/C=C/C5)([H])[C@@]5(C)O2)C(C)=C1; structure evidence: NMR [doi:10.1002/anie.202009914]; Mass spectrometry [doi:10.1002/anie.202009914]
- Dehydroxyeupenifeldin: class Meroterpenoid; SMILES O=C1C(O)=CC2=C(C[C@](CC[C@](OC(C=C(O)C(C=C3C)=O)=C3C4)(C)[C@]4([H])CC(C)(C)/C=C/C5)([H])[C@@]5(C)O2)C(C)=C1; structure evidence: NMR [doi:10.1002/anie.202009914]; Mass spectrometry [doi:10.1002/anie.202009914]

Genes, in cluster order
- eupL6 (WHS04485.1; 568 aa, + strand): mannitol dehydrogenase
- eupL5 (WHS04486.1; 334 aa, - strand): non-heme iron dioxygenase. predicted role: biosynthetic, additional; domains 2OG-FeII_Oxy
- eupL4 (WHS04487.1; 278 aa, - strand): short-chain reductase/dehydrogenase. predicted role: biosynthetic, additional; domain order PKS_KR
- eupL3 (WHS04488.1; 114 aa, + strand): hypothetical protein
- eupL2 (WHS04489.1; 512 aa, - strand): transporter. predicted role: transport
- eupL1 (WHS04490.1; 447 aa, - strand): FAD-dependent monooxygenase. predicted role: other
- eupPKS (WHS04491.1; 2661 aa, + strand): polyketide synthase. predicted role: biosynthetic; domain order SAT - PKS_KS(Iterative-KS) - PKS_AT - PP-binding - cMT - TD
- eupR1 (WHS04492.1; 382 aa, - strand): hetero-Diels-Alderase
- eupR2 (WHS04493.1; 408 aa, + strand): transcription factor
- eupR3 (WHS04494.1; 384 aa, + strand): humulene synthase, terpene cyclase
- eupR4 (WHS04495.1; 753 aa, - strand): transcription factor
- eupR5 (WHS04496.1; 436 aa, + strand): FAD-dependent monooxygenase. predicted role: other
- eupR6 (WHS04497.1; 537 aa, + strand): cytochrome P450 monooxygenase. predicted role: biosynthetic, additional; domains p450
- eupR7 (WHS04498.1; 1446 aa, - strand): transporter. predicted role: transport

References: doi:10.1002/anie.202009914, doi:10.1021/acs.orglett.8b03769